Pathway figure: Attenuation of Streptococcus suis virulence by the alteration of bacterial surface architecture
Paper: Attenuation of Streptococcus suis virulence by the alteration of bacterial surface architecture. Youjun Feng, et al. Sci Rep. 2012;2:710. PMC3464449, F1
Possible Homo sapiens genes, matched automatically to the figure's text: MTCO2P12, PAEP, PREP, PTPN22, MATN1, LARP6

Caption: (A) Genetic organization of the gene loci involved in de novo synthesis and utilization of bacterial sialic acids. neuB that encodes sialic acid synthetase is highlighted in golden-yellow. S. suis is indicated in red. The abbreviations are as follows: N. meningitidis for Neisseria meningitidis; C. jejuni for Campylobacter jejuni; E. coli for Escherichia coli; S. agalactiae for Streptococcus agalactiae; S. suis for Streptococcus suis and V. parahaemolyticus for Vibrio parahaemolyticus. (B) Working model for the biosynthetic route and metabolism of bacterial sialic acids. NeuB, sialic acid synthase is shown in golden-yellow, and NeuNAc (also abbreviated as Neu5Ac, N-acetylneuraminic acid), a prevalent form of sialic acids is indicated in blue. NeuA terms as sialic acid O-acetylesterase, NeuC refers to UDP-GlcNAc 2-epimerase, NeuD is defined as sialic acid O-acetyltransferase and CpsK is an oligosaccharide α-2,3-sialyltransferase. All other abbreviations are listed as follows: ManNAc, N-acetylmannosamine; GlcNAc, N-acetylglucosamine; UDP- GlcNAc, Uridine diphosphate N-acetylglucosamine; Neu5,7(9)Ac2, N-acetyl-7 or 9-O-acetylneuraminic acid; CMP-Neu5,7(9)Ac2, CMP-Neu5Ac, Cytidine monophosphate N-acetylneuraminic acid; Cytidine monophosphate N-acetyl-7 or 9-O-acetylneuraminic acid; CPS, Capsule polysaccharide. (C) Chemical structures of NeuNAc, the leading type of sialic acids in two existing states.
